Organism: Homo sapiens
Source: CORUM
Purification: pull down
Reference: PMID 19815557

Subunits (3):
- ERRFI1 (ERBB receptor feedback inhibitor 1): ERBB receptor feedback inhibitor 1
- GRB2 (growth factor receptor bound protein 2): Growth factor receptor-bound protein 2
- LTK (leukocyte receptor tyrosine kinase): Leukocyte tyrosine kinase receptor

Complex: GRB2--LTK-MIG6 complex
Functions: regulation of protein kinase activity
